Pathway: trehalose biosynthesis
Organism: Salmonella paratyphi B (strain ATCC BAA-1250 / SPB7)

Class: Glycan biosynthesis

Member: Trehalose-6-phosphate synthase, gene otsA (SPAB_01230), UniProt A9MU86, EC 2.4.1.15
  D-glucose 6-phosphate + UDP-alpha-D-glucose = alpha,alpha-trehalose 6-phosphate + UDP + H(+) [RHEA:18889]
  Evidence for the pathway: by similarity
